MetaCyc pathway: fenchone biosynthesis

4 reactions in ModelSEED biochemistry, ordered through shared intermediates.

1. rxn01467 | geranyl-diphosphate diphosphate-lyase [cyclizing, (-)-endo-fenchol-forming] | H2O + Geranyldiphosphate <=> PPi + Fenchyl alcohol | EC 4.2.3.10
2. rxn21596 | RXN-11273.c | Fenchyl alcohol <=> H2O + alpha-fenchene
3. rxn21598 | RXN-11275.c | NADP + 2 O2 + H+ + alpha-fenchene => H2O + NADPH + CO2 + alpha-fenchocamphorone
4. rxn46644 | unnamed reaction | 2 O2 + alpha-fenchene => H2O + CO2 + alpha-fenchocamphorone

Classes: Monoterpenoid Biosynthesis; Terpenoid Biosynthesis; Secondary Metabolite Biosynthesis

Contained in: fenchol biosynthesis I